A KEGG ortholog group

Functional classification:
- KEGG Orthology (KO) > Brite Hierarchies > Protein families: metabolism > Peptidases and inhibitors
- Peptidases and inhibitors > Serine peptidases > Family S33

The ortholog described above: epoxide hydrolase A/B
KEGG ortholog K27108
Symbol: ephA_B
EC: 3.3.2.-

Genes in model organisms:
- Mycobacterium tuberculosis H37Rv: ephB, ephA

Cross-references:
- COG: COG0596

References:
- Biswal BK et al. Cloning, expression, purification, crystallization and preliminary X-ray studies of epoxide hydrolases A and B from Mycobacterium tuberculosis. Acta Crystallogr Sect F Struct Biol Cryst Commun 62:136-8 (2006) doi:10.1107/S1744309106000637
